CPD-19475 (cpd36803) in ModelSEED biochemistry

formula C9H17N3O4RS2, charge 0; SMILES CS*CC/C(=N/O)SC[C@H]([NH3+])C(=O)NCC(=O)[O-]

Synonyms: a (Z)-1-(L-cysteinylglycin-S-yl)-N-hydroxy-omega-(methylsulfanyl)alkan-1-imine

MetaCyc CPD-19475

Formed in:
- H2O + CPD-19474 <=> L-Glutamate + CPD-19475 (rxn43515)
Consumed in:
- H2O + CPD-19475 <=> L-Serylglycine + n-methylthioalkylhydroximate (rxn41734)